Caption: Proposed cadaverine catabolic pathway in Arabidopsis. By the action of exogenous La‐L/ODC, l‐lysine is converted into cadaverine, which further undergoes three major catabolic pathways: 1, oxidation leading to biosynthesis of δ‐valerolactam and alkaloid‐like metabolites; 2, N‐acetylation; and 3, conjugation with p‐coumaroyl‐CoA. In pathway 1, cadaverine is oxidized to 5‐aminopentanal, and then this metabolite is further converted into either 5‐aminopentanoate and δ‐valerolactam or is spontaneously transformed into Δ1‐piperideine to lead to compounds such as (R)‐pelletierine‐like and slaframine‐like metabolites. Pathways 2 and 3 form N‐acetylcadaverine and p‐coumaroylcadaverine, respectively. Enzymes in red have been shown to exhibit activity towards cadaverine or cadaverine catabolites. The activities of AtALDH10A8 and AtALDH10A9 against 5‐aminopentanal were confirmed in this study. Abbreviations: AtACT, agmatine coumaroyltransferase; AtALDH, aldehyde dehydrogenase; AtNATA1, N‐acetyltransferase activity1; AtAO1, amine oxidase1; La‐L/ODC, lysine/ornithine decarboxylase.
Paper: Metabolic diversification of nitrogen‐containing metabolites by the expression of a heterologous lysine decarboxylase gene in Arabidopsis. Yohei Shimizu, et al. Plant J. 2019 Nov;100(3):505-521. PMC6899585, F5
Pathway figure: Proposed cadaverine catabolic pathway in Arabidopsis
